Relations of Homo sapiens SLC17A4 in Comparative Toxicogenomics Database, through Pathway Commons
This database curates links between chemicals and genes. Its gene-to-gene pairs are inferred by rule, often only because both genes are linked to the same chemical, so the cited papers may not show a direct effect.

SLC17A4 has its state changed by CXCL8 [PMID 25435355, 28238931]; HSPA1A [PMID 25435355, 31730894].
SLC17A4 is affected by 17beta-estradiol [PMID 20106945]; 2,3,7,8-tetrachlorodibenzodioxine [PMID 20106945, 25975270, 26159488, 32109520]; 4,4'-sulfonyldiphenol [PMID 31601247]; CGP 52608 [PMID 28238834]; aflatoxin B1 [PMID 20106945, 22100608, 27153756]; benzo[a]pyrene [PMID 25435355, 27901495]; bisphenol A [PMID 31601247]; cyclosporin A [PMID 20106945, 27989131]; endosulfan [PMID 26159488]; ethanol [PMID 31059573]; fulvestrant [PMID 31601247]; paracetamol [PMID 26690555, 29067470]; perfluorooctane-1-sulfonic acid [PMID 27153767]; silicon dioxide [PMID 34973136]; sodium arsenite [PMID 29301061]; troglitazone [PMID 25572481]; valproic acid [PMID 29154799].
SLC17A4 is in a complex with RORA.